MNXR201750: reaction in the MetaNetX namespace

Reaction: 3,4-dihydroxybenzoate + 2 H(+) + NADPH = 3,4-dihydroxybenzaldehyde + NADP(+) + H2O
Mass and charge balanced.
Compounds:
- 3,4-dihydroxybenzoate (MNXM1137687; chebi:36241), C7H5O4, charge -1, SMILES O=C([O-])C1=CC(O)=C(O)C=C1
- H(+) (MNXM1; mnx:PROTON), H, charge 1, SMILES [H+]
- NADPH (MNXM738702; chebi:57783), C21H26N7O17P3, charge -4, SMILES NC(=O)C1=CN([C@@H]2O[C@H](COP(=O)([O-])OP(=O)([O-])OC[C@H]3O[C@@H](N4C=NC5=C4N=CN=C5N)[C@H](OP(=O)([O-])[O-])[C@@H]3O)[C@@H](O)[C@H]2O)C=CC1
- 3,4-dihydroxybenzaldehyde (MNXM2779; chebi:50205), C7H6O3, charge 0, SMILES O=CC1=CC=C(O)C(O)=C1
- NADP(+) (MNXM5; chebi:58349), C21H25N7O17P3, charge -3, SMILES NC(=O)C1=CC=C[N+]([C@@H]2O[C@H](COP(=O)([O-])OP(=O)([O-])OC[C@H]3O[C@@H](N4C=NC5=C4N=CN=C5N)[C@H](OP(=O)([O-])[O-])[C@@H]3O)[C@@H](O)[C@H]2O)=C1
- H2O (WATER; mnx:WATER), H2O, charge 0, SMILES [H]O[H]

The same reaction in each source database:
- Rhea 72539: 3,4-dihydroxybenzaldehyde + NADP(+) + H2O = 3,4-dihydroxybenzoate + NADPH + 2 H(+)
